acetyl-aspartyl-glutamyl-valyl-aspartal
Homo sapiens, Comparative Toxicogenomics Database, MeSH C099158

Interactions in context:
- acetyl-aspartyl-glutamyl-valyl-aspartal inhibits the reaction [lysionotin results in increased expression of BAX protein] (PMID 33989594)
- acetyl-aspartyl-glutamyl-valyl-aspartal inhibits the reaction [artenimol results in increased cleavage of CASP3 protein] (PMID 34655567)
- acetyl-aspartyl-glutamyl-valyl-aspartal inhibits the reaction [Cisplatin results in increased activity of CASP3 protein] (PMID 23747833)
- acetyl-aspartyl-glutamyl-valyl-aspartal inhibits the reaction [cucurbitacin E results in increased cleavage of CASP3 protein] (PMID 27106530)
- acetyl-aspartyl-glutamyl-valyl-aspartal inhibits the reaction [[GJB1 protein co-treated with GJB2 protein] promotes the reaction [Cisplatin results in increased activity of CASP3 protein]] (PMID 23747833)
- acetyl-aspartyl-glutamyl-valyl-aspartal inhibits the reaction [lysionotin results in increased cleavage of CASP3 protein] (PMID 33989594)
- acetyl-aspartyl-glutamyl-valyl-aspartal inhibits the reaction [Okadaic Acid results in increased cleavage of and results in increased activity of CASP3 protein] (PMID 19084044)
- acetyl-aspartyl-glutamyl-valyl-aspartal inhibits the reaction [Parathion results in increased activity of CASP3 protein] (PMID 11032765)
- acetyl-aspartyl-glutamyl-valyl-aspartal inhibits the reaction [phenylsaligenin cyclic phosphate results in increased activity of CASP3 protein] (PMID 11032765)
- acetyl-aspartyl-glutamyl-valyl-aspartal inhibits the reaction [tert-Butylhydroperoxide results in increased activity of CASP3 protein] (PMID 17419000)
- acetyl-aspartyl-glutamyl-valyl-aspartal inhibits the reaction [Ursolic Acid results in increased cleavage of and results in increased activity of CASP3 protein] (PMID 16012738)
- acetyl-aspartyl-glutamyl-valyl-aspartal inhibits the reaction [cucurbitacin E results in increased cleavage of CASP7 protein] (PMID 27106530)
- acetyl-aspartyl-glutamyl-valyl-aspartal inhibits the reaction [Mustard Gas results in increased cleavage of CASP7 protein] (PMID 12482751)
- acetyl-aspartyl-glutamyl-valyl-aspartal inhibits the reaction [Okadaic Acid results in increased cleavage of and results in increased activity of CASP8 protein] (PMID 19084044)
- acetyl-aspartyl-glutamyl-valyl-aspartal inhibits the reaction [Topotecan results in increased cleavage of CTNNB1 protein] (PMID 20457140)
- acetyl-aspartyl-glutamyl-valyl-aspartal inhibits the reaction [lysionotin results in increased expression of FASLG protein] (PMID 33989594)
- acetyl-aspartyl-glutamyl-valyl-aspartal inhibits the reaction [artenimol results in increased cleavage of GSDME protein] (PMID 34655567)
- acetyl-aspartyl-glutamyl-valyl-aspartal inhibits the reaction [artenimol results in increased secretion of IL18 protein] (PMID 34655567)
- acetyl-aspartyl-glutamyl-valyl-aspartal inhibits the reaction [artenimol results in increased secretion of IL1B protein] (PMID 34655567)
- acetyl-aspartyl-glutamyl-valyl-aspartal inhibits the reaction [Acetaminophen results in decreased activity of LDHA protein] (PMID 38042273)
- acetyl-aspartyl-glutamyl-valyl-aspartal inhibits the reaction [cucurbitacin E results in increased cleavage of PARP1 protein] (PMID 27106530)
- acetyl-aspartyl-glutamyl-valyl-aspartal inhibits the reaction [lysionotin results in increased cleavage of PARP1 protein] (PMID 33989594)
- acetyl-aspartyl-glutamyl-valyl-aspartal inhibits the reaction [Mustard Gas results in increased cleavage of PARP1 protein] (PMID 12482751)
- acetyl-aspartyl-glutamyl-valyl-aspartal inhibits the reaction [1,2,3,4-tetrahydro-1-(phenylmethyl)isoquinoline results in increased expression of SNCA protein] (PMID 15114628)

Effects on cell and tissue processes:
- acetyl-aspartyl-glutamyl-valyl-aspartal affects the reaction [[Doxorubicin binds to TF protein] which results in increased apoptotic DNA fragmentation], in Erythrocytes, Cell Line, Tumor (PMID 24998637)
- acetyl-aspartyl-glutamyl-valyl-aspartal inhibits the reaction [[Doxorubicin binds to TF protein] which results in increased apoptotic DNA fragmentation], in Monocytes, Cells, Cultured (PMID 24998637)
- acetyl-aspartyl-glutamyl-valyl-aspartal analog inhibits the reaction [Asbestos, Amosite results in increased apoptotic process], in Lung, Cell Line, Tumor (PMID 11329530)
- acetyl-aspartyl-glutamyl-valyl-aspartal analog inhibits the reaction [flavone results in increased apoptotic process], in HT29 Cells (PMID 15289867)
- acetyl-aspartyl-glutamyl-valyl-aspartal inhibits the reaction [Arsenic Trioxide results in increased apoptotic process], in T-Lymphocytes, Cell Line, Transformed (PMID 11739184)
- acetyl-aspartyl-glutamyl-valyl-aspartal inhibits the reaction [Artesunate results in increased apoptotic process], in Blood, Cell Line, Tumor (PMID 24704559)
- acetyl-aspartyl-glutamyl-valyl-aspartal inhibits the reaction [CASP3 protein results in increased apoptotic process], in Hepatocytes, Cell Nucleus (PMID 10903723)
- acetyl-aspartyl-glutamyl-valyl-aspartal inhibits the reaction [Cocaine results in increased apoptotic process], in Coronary Vessels, Endothelial Cells, Cells, Cultured (PMID 10774788)
- acetyl-aspartyl-glutamyl-valyl-aspartal inhibits the reaction [[Doxorubicin binds to TF protein] which results in increased apoptotic process], in K562 Cells (PMID 24998637)
- acetyl-aspartyl-glutamyl-valyl-aspartal inhibits the reaction [lysionotin results in increased apoptotic process], in Hep G2 Cells (PMID 33989594)
- acetyl-aspartyl-glutamyl-valyl-aspartal inhibits the reaction [lysionotin results in increased apoptotic process], in Liver, Cell Line, Tumor (PMID 33989594)
- acetyl-aspartyl-glutamyl-valyl-aspartal inhibits the reaction [Nicotine results in increased apoptotic process], in Fibroblasts, Cell Line, Transformed (PMID 12115584)
- acetyl-aspartyl-glutamyl-valyl-aspartal inhibits the reaction [Topotecan results in increased apoptotic process], in Caco-2 Cells (PMID 20457140)
- acetyl-aspartyl-glutamyl-valyl-aspartal inhibits the reaction [Tretinoin results in increased apoptotic process], in Neural Plate, Cell Line, Tumor (PMID 14519626)
- [acetyl-aspartyl-glutamyl-valyl-aspartal results in decreased activity of CASP3 protein] inhibits the reaction [Nocodazole results in increased apoptotic process], in Leukocytes, Mononuclear (PMID 15817572)
- acetyl-aspartyl-glutamyl-valyl-aspartal inhibits the reaction [copper (N-2-hydroxyacetophenone)glycinate results in increased cell death], in T-Lymphocytes, Cell Line, Tumor (PMID 21409205)
- acetyl-aspartyl-glutamyl-valyl-aspartal inhibits the reaction [artenimol results in decreased cellular metabolic process], in Esophagus, Cell Line, Tumor (PMID 34655567)
- acetyl-aspartyl-glutamyl-valyl-aspartal inhibits the reaction [lysionotin results in decreased cellular metabolic process], in Hep G2 Cells (PMID 33989594)
- acetyl-aspartyl-glutamyl-valyl-aspartal inhibits the reaction [lysionotin results in decreased cellular metabolic process], in Liver, Cell Line, Tumor (PMID 33989594)
- acetyl-aspartyl-glutamyl-valyl-aspartal inhibits the reaction [2,3,5-trichloro-6-phenyl-(1,4)benzoquinone results in increased positive regulation of apoptotic process], in Hep G2 Cells (PMID 26451628)
- acetyl-aspartyl-glutamyl-valyl-aspartal inhibits the reaction [lysionotin affects regulation of mitochondrial membrane potential], in Hep G2 Cells, Mitochondria (PMID 33989594)
- acetyl-aspartyl-glutamyl-valyl-aspartal inhibits the reaction [lysionotin affects regulation of mitochondrial membrane potential], in Liver, Cell Line, Tumor, Mitochondria (PMID 33989594)
